NIP7 (nuclear import 7 homolog (S. cerevisiae))
Signalling relations curated in SPIKE. Organism: Homo sapiens.

Interacts with: ZBED1 (Y2H) [PMID 16189514, 17145710]